MNXR174658: Mg2+-ATPase

Reaction: H(+) (MNXM1) [side 1] + 20:3-18:3-PS (MNXM32622) [side 2] + ADP (MNXM40333) [side 1] + phosphate (MNXM9) [side 1] = 20:3-18:3-PS (MNXM32622) [side 1] + ATP (MNXM3) [side 1] + H2O (WATER) [side 1]
Mass and charge balanced. Transport between compartments.
Compounds:
- H(+) (MNXM1; mnx:PROTON), H, charge 1, SMILES [H+]
- 20:3-18:3-PS (MNXM32622; chebi:191345), C44H73NO10P, charge -1, SMILES CC/C=C\C/C=C\C/C=C\CCCCCCCCCC(=O)OC[C@H](COP(=O)([O-])OC[C@H]([NH3+])C(=O)[O-])OC(=O)CCCCCCC/C=C\C/C=C\C/C=C\CC
- ADP (MNXM40333; chebi:456216), C10H12N5O10P2, charge -3, SMILES NC1=NC=NC2=C1N=CN2[C@@H]1O[C@H](COP(=O)([O-])OP(=O)([O-])[O-])[C@@H](O)[C@H]1O
- phosphate (MNXM9; chebi:43474), HO4P, charge -2, SMILES [H]OP(=O)([O-])[O-]
- ATP (MNXM3; chebi:30616), C10H12N5O13P3, charge -4, SMILES NC1=NC=NC2=C1N=CN2[C@@H]1O[C@H](COP(=O)([O-])OP(=O)([O-])OP(=O)([O-])[O-])[C@@H](O)[C@H]1O
- H2O (WATER; mnx:WATER), H2O, charge 0, SMILES [H]O[H]
EC numbers: 3.6.3.1 (Transferred entry: 7.6.2.1)

The same reaction in each source database:
- ModelSEED rxn18331 (Mg2+-ATPase; 3.6.3.1-RXN.ce.metaexp.CPD-8403_CPD-8403; ATP phosphohydrolase (phospholipid-flipping); aminophospholipid-transporting ATPase; flippase; phospholipid-translocating ATPase): H2O [inside] + ATP [inside] + 1-(11Z,14Z,17Z-eicosatrienoyl)-2-(9Z,12Z,15Z-octadecadienoyl)-sn-glycero-3-phosphoserine [inside] = ADP [inside] + Phosphate [inside] + H+ [inside] + 1-(11Z,14Z,17Z-eicosatrienoyl)-2-(9Z,12Z,15Z-octadecadienoyl)-sn-glycero-3-phosphoserine [outside]
